Type: protein
Organism: Homo sapiens

Curated causal relations that act on it:
Adechlorin (chemical) down-regulates the activity of [this protein] by chemical inhibition.
  Evidence (PMID 2433905; Homo sapiens): 2'-Chloropentostatin is a new inhibitor of [this protein] isolated from the fermentation broth of an unidentified actinomycete, ATCC 39365. It contains the aglycone of coformycin, i.e. 3,6,7,8-tetrahydroimidazo[4,5-d][1,3]diazepin-8-o1, coupled to the unusual carbohydrate, 2'-chloro-2'-deoxyribose. 2'-Chloropentostatin is a slightly weaker inhibitor of rat and human adenosine deaminases than coformycin, and considerably weaker than pentostatin. Unlike pentostatin, which appears to undergo a two-stage interaction with [this protein], 2'-chloropentostatin forms a single enzyme-inhibitor complex. The enzyme-inhibitor complex between [this protein] and 2'-chloropentostatin was much more rapidly dissociable than the complex with pentostatin.

Pentostatin (chemical) down-regulates the activity of [this protein] by chemical inhibition.
  Evidence (PMID 2433905; Homo sapiens): 2'-Chloropentostatin is a new inhibitor of [this protein] isolated from the fermentation broth of an unidentified actinomycete, ATCC 39365. It contains the aglycone of coformycin, i.e. 3,6,7,8-tetrahydroimidazo[4,5-d][1,3]diazepin-8-o1, coupled to the unusual carbohydrate, 2'-chloro-2'-deoxyribose. 2'-Chloropentostatin is a slightly weaker inhibitor of rat and human adenosine deaminases than coformycin, and considerably weaker than pentostatin. Unlike pentostatin, which appears to undergo a two-stage interaction with [this protein], 2'-chloropentostatin forms a single enzyme-inhibitor complex. The enzyme-inhibitor complex between [this protein] and 2'-chloropentostatin was much more rapidly dissociable than the complex with pentostatin.

Regulated entity: ADA
Identifier: P00813
Protein name: Adenosine deaminase